tryptophan degradation III (eukaryotic)

Organism: Homo sapiens
Source: HumanCyc (Pathway Commons 12) TRYPTOPHAN-DEGRADATION-1

Steps in order:

Step 1: L-tryptophan + oxygen + 2 H+ → N-formylkynurenine
Inputs: trp + O2 + 2 H+
Outputs: N-formylkynurenine
Compartment: cytosol
Catalyst: TDO (TDO2) with cofactor protoheme IX (EC 1.13.11.11)
Evidence (PubMed): 18027945, 18370401
Next: step 2

Step 2: N-formylkynurenine + H2O → L-kynurenine + formate + 3 H+
Inputs: H2O + N-formylkynurenine
Outputs: 3 H+ + formate + L-kynurenine
Compartment: cytosol
Catalyst: KF (AFMID) (EC 3.5.1.9)
Next: step 3

Step 3: L-kynurenine + NADPH + oxygen + H+ → 3-hydroxy-L-kynurenine + NADP+ + H2O
This NADPH dependent flavin monooxygenase uses NADPH more efficiently than NADH. anthranilate, kynurenate and trp were not substrates for this enzyme. Inhibition by pyridoxal-P was non-competitive with respect to both substrates. Inhibition by cl- was competitive with respect to NADPH and noncompetitive with respect to L-kynurenine (PMID 10672018).
Inputs: NADPH + O2 + H+ + L-kynurenine
Outputs: NADP+ + H2O + 3-hydroxy-L-kynurenine
Compartment: cytosol
Catalyst: Kynurenine 3-monooxygenase (KMO) [mitochondrial outer membrane] with cofactor FAD; inhibited by (3-nitrobenzoyl)alanine; inhibited by pyridoxal-P; inhibited by chloride (EC 1.14.13.9)
Where:
  (3-nitrobenzoyl)alanine = (1S)-N-(1,3-benzodioxol-5-yl)-1-(hydroxymethyl)-7-methoxy-9-methyl-1'-spiro[2,3-dihydro-1H-pyrido[3,4-b]indole-4,4'-piperidine]carboxamide
Evidence (PubMed): 9237672, 10672018
Next: step 4

Step 4: 3-hydroxy-L-kynurenine + H2O → 3-hydroxyanthranilate + L-alanine + H+
Inputs: H2O + 3-hydroxy-L-kynurenine
Outputs: ala + H+ + 3-hydroxyanthranilate
Compartment: cytosol
Catalyst: Kynureninase (EC 3.7.1.3)
Next: step 5

Step 5: 3-hydroxyanthranilate + oxygen → aminocarboxymuconate semialdehyde
This enzyme catalyzes the conversion of 3-hydroxyanthranilate to the unstable intermediate aminocarboxymuconate semialdehyde which spontaneously rearranges to quinolinate, a compound that leads to the biosynthesis of NAD+ (see pathway NAD biosynthesis from 2-amino-3-carboxymuconate semialdehyde) (in (PMID 12007609).
Inputs: O2 + 3-hydroxyanthranilate
Outputs: aminocarboxymuconate semialdehyde
Compartment: cytosol
Catalyst: 3-HAO (HAAO) with cofactor Fe2+; inhibited by Zn2+; inhibited by 3-hydroxybenzoate; inhibited by Cd2+ (EC 1.13.11.6)
Evidence (PubMed): 12007609
Next: step 6

Step 6: aminocarboxymuconate semialdehyde → CO2 + 2-aminomuconate semialdehyde
This enzyme decarboxylates aminocarboxymuconate semialdehyde to 2-aminomuconate semialdehyde. This unstable product can spontaneously cyclize to picolinate (see pathway pwy-6309). The synonym picolinic acid carboxylase reflects this conversion.
Inputs: aminocarboxymuconate semialdehyde
Outputs: 2-aminomuconate semialdehyde + CO2
Compartment: cytosol
Catalyst: 2-amino-3-carboxymuconate-6-semialdehyde decarboxylase (ACMSD); activated by Co2+; activated by Fe2+; inhibited by Fe3+; inhibited by Cd2+; inhibited by picolinate; inhibited by quinolinate; inhibited by kynurenate; inhibited by Zn2+; inhibited by Cr3+ (EC 4.1.1.45)
Where:
  picolinate = picolinic acid
  kynurenate = kynurenic acid
  Cr3+ = chromium(3+)
Evidence (PubMed): 12140278, 17288562
Next: step 7

Step 7: 2-aminomuconate semialdehyde + NAD+ + H2O → 2-aminomuconate + NADH + 2 H+
Inputs: 2-aminomuconate semialdehyde + H2O + NAD+
Outputs: 2-aminomuconate + NADH + 2 H+
Compartment: cytosol
EC 1.2.1.32
Next: step 8

Step 8: 2-aminomuconate + NADH + H2O + H+ → 2-oxoadipate + ammonia + NAD+
Inputs: 2-aminomuconate + NADH + H+ + H2O
Outputs: ammonia + 2-oxoadipate + NAD+
Compartment: cytosol
Next: step 9

Step 9: 2-oxoadipate + coenzyme A + NAD+ → CO2 + glutaryl-CoA + NADH
Inputs: coenzyme A + 2-oxoadipate + NAD+
Outputs: NADH + CO2 + glutaryl-CoA
Compartment: cytosol
Next: step 10

Step 10: glutaryl-CoA + an oxidized electron-transfer flavoprotein → (E)-glutaconyl-CoA + a reduced electron-transfer flavoprotein
Inputs: an oxidized electron-transfer flavoprotein + glutaryl-CoA [cytosol]
Outputs: (E)-glutaconyl-CoA [cytosol] + a reduced electron-transfer flavoprotein
Catalyst: GCD (GCDH) [mitochondrion] (EC 1.3.8.-)
Next: step 11

Step 11: (E)-glutaconyl-CoA + H+ → CO2 + crotonyl-CoA
Inputs: (E)-glutaconyl-CoA + H+
Outputs: CO2 + crotonyl-CoA
Compartment: cytosol
Catalyst: GCD (GCDH) [mitochondrion] (EC 4.1.1.70)
Next: step 12

Step 12: crotonyl-CoA + H2O → (S)-3-hydroxybutanoyl-CoA
Inputs: H2O + crotonyl-CoA
Outputs: (S)-3-hydroxybutanoyl-CoA
Compartment: cytosol
EC 4.2.1.-
Next: step 13

Step 13: (S)-3-hydroxybutanoyl-CoA + NAD+ ↔ acetoacetyl-CoA + NADH + H+
Inputs: (S)-3-hydroxybutanoyl-CoA + NAD+
Outputs: NADH + H+ + acetoacetyl-CoA
Compartment: cytosol
EC 1.1.1.35
Next: step 14

Step 14: 2 acetyl-CoA ↔ acetoacetyl-CoA + coenzyme A
Inputs: 2 acetyl-CoA
Outputs: coenzyme A + acetoacetyl-CoA
Reversible.
Compartment: cytosol
Catalyst: 3-ketoacyl-CoA thiolase, peroxisomal (ACAA1) [peroxisome] | cytosolic acetyl-CoA acetyltransferase | mitochondrial acetyl-CoA acetyltransferase; activated by Na+; activated by K+ | trifunctional enzyme beta subunit, mitochondrial precursor (HADHB) [mitochondrion] (EC 2.3.1.9)
Where:
  cytosolic acetyl-CoA acetyltransferase = complex of 4 acetyl-CoA acetyltransferase (ACAT2)
  mitochondrial acetyl-CoA acetyltransferase = complex of 4 acetyl-CoA acetyltransferase monomer (ACAT1)
Evidence (PubMed): 15733928, 17371050

Genes (11): ACAA1, ACAT1, ACAT2, ACMSD, AFMID, GCDH, HAAO, HADHB, KMO, KYNU, TDO2